Organism: Methylobacillus flagellatus (strain ATCC 51484 / DSM 6875 / VKM B-1610 / KT)

Member: 4-hydroxybenzoate octaprenyltransferase, gene ubiA (Mfla_0054), UniProt Q1GXB3, EC 2.5.1.39
  all-trans-octaprenyl diphosphate + 4-hydroxybenzoate = 4-hydroxy-3-(all-trans-octaprenyl)benzoate + diphosphate [RHEA:27782]
  Cofactors: Mg(2+)
  Location: Cell inner membrane; Multi-pass membrane protein
  Function: Catalyzes the prenylation of para-hydroxybenzoate (PHB) with an all-trans polyprenyl group. Mediates the second step in the final reaction sequence of ubiquinone-8 (UQ-8) biosynthesis, which is the condensation of the polyisoprenoid side chain with PHB, generating the first membrane-bound Q intermediate 3-octaprenyl-4-hydroxybenzoate.
  Evidence for the pathway: by sequence model
Member: Probable chorismate pyruvate-lyase, gene ubiC (Mfla_0053), UniProt Q1GXB4, EC 4.1.3.40
  chorismate = 4-hydroxybenzoate + pyruvate [RHEA:16505]
  Location: Cytoplasm
  Evidence for the pathway: by sequence model

Pathway: ubiquinone biosynthesis (cofactor biosynthesis) in Methylobacillus flagellatus (strain ATCC 51484 / DSM 6875 / VKM B-1610 / KT).
